Text mining of the figure suggests these Homo sapiens genes: PTEN, RRAS, NFKBIE, PPP2R5D, HSP90B1, BAD, TSC2, TP53, RHEB, NANOG, CTNNB1, CCIN, MTOR

Caption: Enriched PI3K/AKT signaling pathway, identified by Ingenuity Pathway Analysis based on 300 differentially expressed genes (nominal P values < 0.05) detected exclusively in both week 8 and week 12 topiramate (TPM) groups. Symbols with a single border indicate single genes. Those with a double border indicate complexes of genes or the possibility that alternative genes might act in the pathway. Red color symbols indicate upregulated gene clusters, and green color symbols represent downregulated gene clusters. At both time points, GYS1, HSP90B1, NFKBIE, PPP2R5D, RRAS, and TP53 were consistently downregulated, and PTEN was consistently upregulated. If a gene was detected by both the ordinary Student’s t-test and the empirical Bayes moderated t-test in either the week 8 TPM group or week 12 TPM group, that gene’s corresponding symbol was highlighted in bold font.
Paper: Identification of Novel Signal Transduction, Immune Function, and Oxidative Stress Genes and Pathways by Topiramate for Treatment of Methamphetamine Dependence Based on Secondary Outcomes. Tianhua Niu, et al. Front Psychiatry. 2017;8:271. PMC5733474, F2
Pathway figure: Enriched PI3K/AKT signaling pathway, identified by Ingenuity Pathway Analysis based on 300 differentially expressed genes (nominal P values < 0.05) detected exclusively in both week 8 and week 12 topiramate (TPM) groups
